Glycan: (Gal)2 (Glc)1 (GlcNAc)2 (LFuc)1 (Cer)1
KEGG glycan G05852

Properties:
* Mass: 1039 (Cer)
* Composition: (Gal)2 (Glc)1 (GlcNAc)2 (LFuc)1 (Cer)1

Cross-references:
* CCSD
* GlyTouCan: G54409JS
* JCGGDB: JCGG-STR001049
